One subsystem of iJN746, a genome-scale metabolic model of Pseudomonas putida KT2440: 1 reaction and 1 gene.

1. L-allo-Threonine Aldolase
   L-Allo-threonine ⇌ Acetaldehyde + Glycine  (cytosol)
   Genes: PP_0321

Subsystem: Glycine and Serine Metabolism